nitrite reductase (NADH)
EC 1.7.1.15
Class: Oxidoreductases > Acting on other nitrogenous compounds as donors > With NAD+ or NADP+ as acceptor
Systematic name: ammonia:NAD+ oxidoreductase
Also called: nitrite reductase (reduced nicotinamide adenine dinucleotide); NADH-nitrite oxidoreductase; assimilatory nitrite reductase (ambiguous); nirB (gene name); nirD (gene name)

Reaction:
* NH3 + 3 NAD+ + 2 H2O = nitrite + 3 NADH + 5 H+

Reactions in KEGG:
* Ammonia + 3 NAD+ + 2 H2O <=> Nitrite + 3 NADH + 3 H+ (R00787)

Substrates:
* NH3; NAD+; H2O

Products:
* nitrite; NADH; H+

Pathways:
* Nitrogen metabolism (map00910)
* Metabolic pathways (map01100)
* Microbial metabolism in diverse environments (map01120)
* Nitrogen cycle (map01310)

Comment:
* An iron-sulfur flavoprotein (FAD) containing siroheme. This prokaryotic enzyme is specific for NADH. In addition to catalysing the 6-electron reduction of nitrite to ammonia, the enzyme from Escherichia coli can also catalyse the 2-electron reduction of hydroxylamine to ammonia. cf. EC 1.7.1.4, nitrite reductase [NAD(P)H].

Orthologs:
* nitrite reductase (NADH) large subunit (nirB, K00362): E. coli nirB
* nitrite reductase (NADH) small subunit (nirD, K00363): E. coli nirD

History:
* EC 1.7.1.15 created 2013

References:
* Vega JM et al. Reduced nicotinamide-adenine dinucleotide-nitrite reductase from Azotobacter chroococcum. Biochem J 133:701-8 (1973) PMID:4147887
* Jackson RH et al. Prosthetic groups of the NADH-dependent nitrite reductase from Escherichia coli K12. Biochem J 193:861-7 (1981) PMID:7030314
* Cammack R et al. Electron-spin-resonance studies of the NADH-dependent nitrite reductase from Escherichia coli K12. Biochem J 207:333-9 (1982) PMID:6297458
* Harborne NR et al. Transcriptional control, translation and function of the products of the five open reading frames of the Escherichia coli nir operon. Mol Microbiol 6:2805-13 (1992) PMID:1435259
